A lipid-related gene of Rattus norvegicus (LIPID MAPS Proteome Database).

EC Number: 4.1.-.-
Summary: human homolog catalyzes alpha-oxidation and carbon-carbon cleavage of 3-methyl-branched fatty acids [RGD, Feb 2006]
Biophysicochemical Properties: Kinetic parameters: KM=15 uM for 2-hydroxy-3-methylhexadecanoyl-CoA ; pH dependence: Optimum pH is 7.5-8. ;
Catalytic Activity: 2-hydroxyphytanoyl-CoA = pristanal + formyl- CoA.
Cofactor: Name=Mg(2+); Xref=ChEBI:CHEBI:18420; Evidence= ; Note=Binds 1 Mg(2+) ion per subunit. ;
Cofactor: Name=thiamine diphosphate; Xref=ChEBI:CHEBI:58937; Evidence= ; Note=Binds 1 thiamine pyrophosphate per subunit. ;
Function: Catalyzes a carbon-carbon cleavage reaction; cleaves a 2-hydroxy-3-methylacyl-CoA into formyl-CoA and a 2-methyl-branched fatty aldehyde.
Pathway: Lipid metabolism; fatty acid metabolism.
Similarity: Belongs to the TPP enzyme family
Subcellular Location: Peroxisome .
Subunit: Homotetramer
KEGG pathways: Peroxisome
BioCyc pathways: fatty acid alpha-oxidation II
Reactome pathways: Alpha-oxidation of phytanate; Metabolism; Metabolism of lipids and lipoproteins; Peroxisomal lipid metabolism
GO function: carbon-carbon lyase activity (IDA); magnesium ion binding (IEA); thiamine pyrophosphate binding (IDA)
GO process: fatty acid alpha-oxidation (IDA); protein oligomerization (IEA)
GO component: peroxisome (IDA)
Domains: DHS-like NAD/FAD-binding domain; Thiamin diphosphate-binding fold; Thiamine pyrophosphate enzyme, C-terminal TPP-binding; Thiamine pyrophosphate enzyme, N-terminal TPP-binding domain; Thiamine pyrophosphate enzyme, central domain

This is Hacl1, 2-hydroxyacyl-CoA lyase 1 (Rattus norvegicus).